Organism: Mus musculus
Source: PhosphoSitePlus regulatory sites

Modified sites with a known effect (1):
- T367 phosphorylation: QVAPRAGtPGFRAPE | domain Pkinase | function: enzymatic activity, induced | process: cell growth, induced; cell differentiation, induced; transcription, induced; cytoskeletal reorganization | PMID 22223649

Protein: Cdc7 (cell division cycle 7)
Protein type: EC 2.7.11.1; KINASE; Kinase, protein; Protein kinase, Other; Protein kinase, Ser/Thr (non-receptor)
UniProt: Q9Z0H0
